proMBP-angiotensinogen complex
Homo sapiens, CORUM

proMBP (MBP) is derived from a preproprotein of 222 amino acids.

Functions: female pregnancy; regulation of blood pressure
Disease: The authors suggest that this complex may be involved in the pathophysiology of pregnancies associated with hypertension.
Cell line: pregnancy serum and plasma
Purification: molecular sieving; ion exchange chromatography
Reference: PMID 7539791

Subunits (2):
- AGT (angiotensinogen): Angiotensinogen; 2 copies
- PRG2 (proteoglycan 2, pro eosinophil major basic protein): Bone marrow proteoglycan; 2 copies
